Relations of Homo sapiens SPRR4 in Comparative Toxicogenomics Database, through Pathway Commons

SPRR4 is affected by 2,3,7,8-tetrachlorodibenzodioxine [PMID 23152189]; Arsenic [PMID 32525701]; Lactic Acid [PMID 30851411]; Resveratrol [PMID 23557933]; benzo[a]pyrene [PMID 22316170, 27901495]; formaldehyde [PMID 27664576]; sodium dodecyl sulfate [PMID 25240866]; valproic acid [PMID 29154799].